Endotoxins
Mus musculus, Comparative Toxicogenomics Database, MeSH D004731

Endotoxins results in increased expression of mRNA:
- Ccl11, Ccl2, Ccl3, Ccl4, Cxcl2, Il1a, Il1b, Il6, Il7r (PMID 12217210)
- Cxcl1 (PMID 15576625)
- Ugt1a1 (PMID 22213127)

Endotoxins results in increased expression of protein:
- Cxcl1, Cxcl2 (PMID 15576625)
- Itgam (PMID 20500806)

Endotoxins results in decreased expression of protein:
- CYP3A2 (PMID 15659313)
- Nr1i2 (PMID 15456840)

Endotoxins results in increased secretion of protein:
- Il6 (PMID 10474051)

Endotoxins results in decreased expression of mRNA:
- Nr1i2 (PMID 15456840)

Interactions in context:
- Endotoxins inhibits the reaction [Pregnenolone Carbonitrile results in increased expression of ABCB11 mRNA] (PMID 15456840)
- Endotoxins inhibits the reaction [Pregnenolone Carbonitrile results in increased expression of ABCC2 mRNA] (PMID 15456840)
- AHR gene mutant form results in increased susceptibility to Endotoxins (PMID 17322371)
- [Galactosamine co-treated with Endotoxins] results in increased activity of CASP3 protein (PMID 22023962)
- Endotoxins promotes the reaction [Ozone results in increased expression of CCL2 mRNA] (PMID 12217210)
- Vehicle Emissions promotes the reaction [Endotoxins results in increased expression of CCL3 protein] (PMID 11991888)
- [Particulate Matter co-treated with Endotoxins] affects the localization of CEBPB protein (PMID 11991888)
- [Vehicle Emissions co-treated with Endotoxins] affects the localization of CEBPB protein (PMID 11991888)
- Endotoxins promotes the reaction [Acetaminophen results in increased expression of CXCL1 mRNA] (PMID 20500806)
- Endotoxins promotes the reaction [Acetaminophen results in increased expression of CXCL1 protein] (PMID 20500806)
- [Galactosamine co-treated with Endotoxins] results in increased expression of CXCL1 mRNA (PMID 15576625)
- [Galactosamine co-treated with Endotoxins] results in increased expression of CXCL1 protein (PMID 15576625)
- Endotoxins promotes the reaction [Ozone results in increased expression of CXCL2 mRNA] (PMID 12217210)
- [Galactosamine co-treated with Endotoxins] results in increased expression of CXCL2 mRNA (PMID 15576625)
- [Galactosamine co-treated with Endotoxins] results in increased expression of CXCL2 protein (PMID 15576625)
- Endotoxins results in decreased expression of and results in decreased activity of CYP2C11 protein (PMID 15659313)
- TNF protein inhibits the reaction [Endotoxins results in decreased expression of CYP2C11 protein] (PMID 15659313)
- Endotoxins inhibits the reaction [Pregnenolone Carbonitrile results in increased expression of CYP3A11 mRNA] (PMID 15456840)
- TNF protein inhibits the reaction [Endotoxins results in decreased expression of CYP3A2 protein] (PMID 15659313)
- Endotoxins promotes the reaction [Acetaminophen results in increased expression of IL10 mRNA] (PMID 20500806)
- Endotoxins promotes the reaction [Acetaminophen results in increased expression of IL10 protein] (PMID 20500806)
- Endotoxins promotes the reaction [Acetaminophen results in increased expression of IL1B mRNA] (PMID 20500806)
- Endotoxins promotes the reaction [Acetaminophen results in increased expression of IL1B protein] (PMID 20500806)
- [[Air Pollutants results in increased abundance of Particulate Matter] results in increased abundance of [Polycyclic Aromatic Hydrocarbons co-treated with Endotoxins]] which results in increased expression of IL33 protein (PMID 35527008)
- Dexamethasone inhibits the reaction [Endotoxins results in increased secretion of IL6 protein] (PMID 10474051)
- Endotoxins promotes the reaction [Acetaminophen results in increased expression of IL6 mRNA] (PMID 20500806)
- Endotoxins promotes the reaction [Acetaminophen results in increased expression of IL6 protein] (PMID 20500806)
- Endotoxins inhibits the reaction [Pregnenolone Carbonitrile results in increased expression of NR1I2 mRNA] (PMID 15456840)
- TLR4 protein affects the susceptibility to Endotoxins (PMID 16439473)
- Endotoxins promotes the reaction [Acetaminophen results in increased expression of TNF mRNA] (PMID 20500806)
- Endotoxins promotes the reaction [Acetaminophen results in increased expression of TNF protein] (PMID 20500806)
- TNF protein affects the reaction [Endotoxins results in increased abundance of Antipyrine] (PMID 15659313)
- TNF protein promotes the reaction [Endotoxins results in increased abundance of Nitrates] (PMID 15659313)
- TNF protein promotes the reaction [Endotoxins results in increased abundance of Nitrites] (PMID 15659313)

Effects on cell and tissue processes:
- AHR gene mutant form promotes the reaction [Endotoxins results in increased inflammatory response], in Lung (PMID 17322371)
- Endotoxins results in increased inflammatory response, in Lung (PMID 17322371)
- Endotoxins results in decreased mitotic cell cycle, in Subcutaneous Tissue (PMID 6123488)
- [bisphenol A results in increased positive regulation of membrane permeability] which results in increased abundance of and affects the localization of Endotoxins, in Colon (PMID 31394344)
- Endotoxins results in increased vasodilation, in Subcutaneous Tissue (PMID 6123488)
- Phenoxybenzamine inhibits the reaction [Endotoxins results in increased vasodilation], in Subcutaneous Tissue (PMID 6123488)
- Propranolol inhibits the reaction [Endotoxins results in increased vasodilation], in Subcutaneous Tissue (PMID 6123488)
